Organisms with evidence: Pedobacter heparinus
Source: MetaCyc

Reaction steps:
1. heparin => 4-deoxy-2-O-sulfo-β-L-erythro-hex-4-enopyranuronosyl-(1,4)-D-N-sulfoglucosamine 6-O-sulfate (EC 4.2.2.7)
   enzyme: heparin lyase [Pedobacter heparinus], encoded by hepA (Q05819)
   enzyme: heparin lyase [Pedobacter heparinus], encoded by hepB (Phep_2408); located in periplasm (sensu Gram-negative Bacteria)
2. 4-deoxy-2-O-sulfo-β-L-erythro-hex-4-enopyranuronosyl-(1,4)-D-N-sulfoglucosamine 6-O-sulfate + H2O => 4-deoxy-β-L-erythro-hex-4-enopyranuronosyl-(1,4)-D-N-sulfoglucosamine 6-O-sulfate + sulfate + H+ (EC 3.1.6.13)
   enzyme: iduronate-2-sulfatase, gene not recorded; inhibited by Co2+, Fe2+, Ba2+
3. 4-deoxy-β-L-erythro-hex-4-enopyranuronosyl-(1,4)-D-N-sulfoglucosamine 6-O-sulfate + H2O => 4-deoxy-L-threo-hex-4-enopyranuronate + N,6-O-disulfo-D-glucosamine (EC 3.2.1.56)
   enzyme: 4-deoxy-β-L-erythro-hex-4-enopyranuronosyl-(1,4)-D-N-sulfoglucosamine 6-O-sulfate hydrolase [Pedobacter heparinus], encoded by Phep_2830 (C6Y1N7)
4. N,6-O-disulfo-D-glucosamine + H2O => N-sulfo-D-glucosamine + H+ + sulfate (EC 3.1.6.11)
   enzyme: disulfoglucosamine-6-sulfatase, gene not recorded; activated by Mg2+
5. N-sulfo-D-glucosamine + H2O => D-glucosamine + sulfate (EC 3.10.1.1)
   enzyme: N-sulfoglucosamine sulfohydrolase, gene not recorded; cofactors: Ca2+; activated by Mg2+

Genes (3): hepA, hepB, Phep_2830

The pathway described above is: heparin degradation

Identifier: PWY-7644
Pathway class: Glycosaminoglycan Degradation
Expected taxonomic range: Bacteria
